Coenzyme F0 biosynthesis in Synechocystis sp. (strain ATCC 27184 / PCC 6803 / Kazusa)

Class: Cofactor biosynthesis

Member: 7,8-didemethyl-8-hydroxy-5-deazariboflavin synthase, gene cofG (sll1285), UniProt P73191, EC 4.3.1.32
  5-amino-5-(4-hydroxybenzyl)-6-(D-ribitylimino)-5,6-dihydrouracil + S-adenosyl-L-methionine = 7,8-didemethyl-8-hydroxy-5-deazariboflavin + 5'-deoxyadenosine + L-methionine + NH4(+) + H(+) [RHEA:55204]
  Cofactors: [4Fe-4S] cluster
  Evidence for the pathway: by sequence model
Member: 5-amino-6-(D-ribitylamino)uracil--L-tyrosine 4-hydroxyphenyl transferase, gene cofH (sll1659), UniProt P72811, EC 2.5.1.147
  5-amino-6-(D-ribitylamino)uracil + L-tyrosine + S-adenosyl-L-methionine = 5-amino-5-(4-hydroxybenzyl)-6-(D-ribitylimino)-5,6-dihydrouracil + 2-iminoacetate + 5'-deoxyadenosine + L-methionine + H(+) [RHEA:55200]
  Cofactors: [4Fe-4S] cluster
  Evidence for the pathway: by sequence model
